Kinetic measurements of one enzymatic reaction
Enterococcus faecalis: Acyltransferases (EC 2.3.1), aacA-aphD (P0A0C2). Source: Prodigious substrate specificity of AAC(6')-APH(2''), an aminoglycoside antibiotic resistance determinant in enterococci and staphylococci (PMID 10021417).
  forward direction; rate law Substrate inhibition; recombinant; pH 7; kcat/Km(Ribostamicin) 3.38e+05 M^-1 s^-1, concentration(Acetyl-CoA) 0.0001 M, Ki(Ribostamicin) 5.47e-05 ± 3.14e-05 M, kcat 2.06 ± 0.47 s^-1, concentration(unknown compound) 0.0008 mg/ml, Km(Ribostamicin) 6.1e-06 ± 2.5e-06 M

Reaction: Acetyl-CoA + Ribostamicin <-> Coenzyme A + N6'-Acetylribostamicin (SABIO-RK)